Kinetic measurements of one enzymatic reaction
Geobacillus stearothermophilus: serine-type D-Ala-D-Ala carboxypeptidase (EC 3.4.16.4), dacA (Q05523). Source: Kinetic evidence for an acyl-enzyme intermediate in D-alanine carboxypeptidases of Bacillus subtilis and Bacillus stearothermophilus (PMID 404297).
  - forward direction; pH 7.7, 25 °C; concentration(UDP-acetylmuramyl-Ala-Glu-Dap-Ala-Ala) 2.3e-05 M, Km(UDP-acetylmuramyl-Ala-Glu-Dap-Ala-Ala) 0.0014 M, Vmax 2.033e-06 mol s^-1 g^-1

Reaction: H2O + UDP-acetylmuramyl-Ala-Glu-Dap-Ala-Ala <-> Alanine + UDP-acetylmuramyl-Ala-Glu-Dap-Ala (SABIO-RK)